Pathway figure: Chloride intracellular channel 1 promotes esophageal squamous cell carcinoma proliferation via mTOR signalling
Paper: Chloride intracellular channel 1 promotes esophageal squamous cell carcinoma proliferation via mTOR signalling. Huiwu Geng, et al. Transl Oncol. 2023 Jan;27:101560. PMC9579717, F6
Possible Homo sapiens genes, matched automatically to the figure's text: DEPTOR, MLST8, CLIC1
Possible Mus musculus genes, matched automatically to the figure's text: Deptor, Mtor, Mlst8, Clic1, Rictor

Caption: CLIC1 promotes cell proliferation of ESCC by upregulating mTOR signaling pathway.
